Pathway: glycolate biosynthesis
Organism: Vibrio vulnificus (strain CMCP6)

Class: Organic acid metabolism

Sub-pathway: glycolate from 2-phosphoglycolate
Step 1 of 1: Phosphoglycolate phosphatase, gene gph (VV1_1306), UniProt Q8DCT7, EC 3.1.3.18
  2-phosphoglycolate + H2O = glycolate + phosphate [RHEA:14369]
  Cofactors: Mg(2+)
  Evidence for the pathway: by sequence model
